Triphenyltin: biotransformation pathway (enviPath, EAWAG-BBD)

Triphenyltin (TPT) is a one of the most commercially-important organotin compounds. The major use of TPT is in agriculture in fungicides to protect crops. It can detrimentally impact the environment. Reaction A is non-enzymic, catalyzed by a microbially-associated low-molecular-weight compound called TPT-Degrading Factor (TPT-DF). TPT-DF is most likely a pyoverdine, which is a yellow-green chromopeptide siderophore with a molecular mass of 1,000 to 1,500 Da, or a pyoverdine analog ([http://www.ncbi.nlm.nih.gov/pubmed/10919812|Inoue et al., 2000]).